Relations of Homo sapiens ADORA2A-AS1 in Comparative Toxicogenomics Database, through Pathway Commons

ADORA2A-AS1 is affected by 4,4'-sulfonyldiphenol [PMID 31601247]; N,N-diethyl-m-toluamide [PMID 28991164]; S-(1,2-dichlorovinyl)-L-cysteine [PMID 35811015]; aflatoxin B1 [PMID 27153756]; aristolochic acid A [PMID 33212167]; benzo[a]pyrene [PMID 27901495, 32234424]; cisplatin [PMID 27392435]; dicrotophos [PMID 28302478]; fipronil [PMID 28991164]; lipopolysaccharide [PMID 35811015]; titanium dioxide [PMID 34973136].